RHEA:11576: thiamine diphosphokinase

Enzyme classification: EC 2.7.6.2, thiamine diphosphokinase
Equation: thiamine + ATP = thiamine diphosphate + AMP + H(+)
Left side:
- thiamine [thiamine(1+)]: CHEBI:18385; formula C12H17N4OS, charge 1; SMILES Cc1ncc(C[n+]2csc(CCO)c2C)c(N)n1
- ATP [ATP(4−)]: CHEBI:30616; formula C10H12N5O13P3, charge -4; SMILES Nc1ncnc2c1ncn2[C@@H]1O[C@H](COP(=O)([O-])OP(=O)([O-])OP(=O)([O-])[O-])[C@@H](O)[C@H]1O
Right side:
- thiamine diphosphate [thiamine(1+) diphosphate(3−)]: CHEBI:58937; formula C12H16N4O7P2S, charge -2; SMILES Cc1ncc(C[n+]2csc(CCOP(=O)([O-])OP(=O)([O-])[O-])c2C)c(N)n1
- AMP [adenosine 5'-monophosphate(2−)]: CHEBI:456215; formula C10H12N5O7P, charge -2; SMILES Nc1ncnc2c1ncn2[C@@H]1O[C@H](COP(=O)([O-])[O-])[C@@H](O)[C@H]1O
- H(+) [hydron]: CHEBI:15378; formula H, charge 1; SMILES [H+]
Reaction SMILES (left to right): CC1=NC=C(C[N+]2=CSC(CCO)=C2C)C(N)=N1.NC1=NC=NC2=C1N=CN2[C@@H]1O[C@H](COP(=O)([O-])OP(=O)([O-])OP(=O)([O-])[O-])[C@@H](O)[C@H]1O>>CC1=NC(N)=C(C[N+]2=CSC(CCOP(=O)([O-])OP(=O)([O-])[O-])=C2C)C=N1.NC1=NC=NC2=C1N=CN2[C@@H]1O[C@H](COP(=O)([O-])[O-])[C@@H](O)[C@H]1O.[H+]
Status: approved, chemically balanced.
Gene Ontology function: GO:0004788 thiamine diphosphokinase activity
Cross-references: Reactome R-HSA-196761.2; MetaCyc THIAMIN-PYROPHOSPHOKINASE-RXN; KEGG R00619

Enzymes curated in Swiss-Prot (9 proteins, 6 organisms):
- Arabidopsis thaliana (Mouse-ear cress): TPK1, Thiamine pyrophosphokinase 1 (B9DGU7; physiological direction left-to-right; experimental; PMID:17611796); TPK2, Thiamine pyrophosphokinase 2 (F4IV16; physiological direction left-to-right; experimental; PMID:17611796)
- Bacillus subtilis (strain 168): thiN, Thiamine pyrophosphokinase (O34664; physiological direction left-to-right; experimental; PMID:15150256)
- Saccharomyces cerevisiae (strain ATCC 204508 / S288c) (Baker's yeast): THI80, Thiamine pyrophosphokinase (P35202; experimental; PMID:8394343)
- Schizosaccharomyces pombe (strain 972 / ATCC 24843) (Fission yeast): tnr3, Thiamine pyrophosphokinase (P41888; physiological direction left-to-right; experimental; PMID:7499352)
- Caenorhabditis elegans: tpk-1, Thiamin pyrophosphokinase 1 (P30636)
- Oryza sativa subsp. japonica (Rice): TPK2, Thiamine pyrophosphokinase 2 (Q0JMW0); TPK1, Thiamine pyrophosphokinase 1 (Q5JK24); TPK3, Thiamine pyrophosphokinase 3 (Q60DX1)

Literature: PMID:11342117, PMID:12953792, PMID:16365036, PMID:239748, PMID:11435118
